Speculative model linking the regulation of Hsp90 by Hsf1 to morphogenesis in fungal pathogens
The relevance of heat shock regulation in fungal pathogens of humans. Alistair JP Brown, et al. Virulence. 2010 Jul-Aug;1(4):330-332. PMC3073299, F1

Speculative model linking the regulation of Hsp90 by Hsf1 to morphogenesis in fungal pathogens. Hsf1 activates Hsp90 in response to temperature upshifts and promotes thermal homeostasis in C. albicans via Hsp90 and other factors. Hsp90 negatively regulates hyphal development in C. albicans (Ca). Temperature upshifts also induce HSP90 expression in C. neoformans (Cn), H. capsulatum (Hc) and P. brasiliensis (Pb)– and promote yeast growth rather than hyphal development in these fungi. This raises the possibility that Hsp90 might also regulate morphogenesis in these pathogenic fungi (see text). According to this model, at 25°C free Hsp90 would inhibit hyphal development in C. albicans (such that it grows in the yeast form), but promote hyphal growth in the other pathogens. Following a temperature shift to 37°C, Hsp90 would become sequestered for protein folding thereby mediating thermal adaptation. This sequestration would lead to the dissociation of Hsp90 from its as yet unidentified client on the Ras-PKA pathway, thereby derepressing hyphal development in C. albicans. In contrast, in the other pathogens this would remove hyphal activation leading to their growth in the yeast form. It should be noted that while the yeast forms of C. neoformans, H. capsulatum and P. brasiliensis are pathogenic, both the yeast and hyphal forms of C. albicans contribute to pathogenesis.
